MNXR194688: reaction in the MetaNetX namespace

Reaction: reduced [NADPH--hemoprotein reductase] (MNXM1090405) + tetradecanoate (MNXM314) + O2 (MNXM735438) = oxidized [NADPH--hemoprotein reductase] (MNXM1090406) + 9-hydroxytetradecanoate (MNXM815346) + H2O (WATER)
Not balanced or not checked.

The same reaction in each source database:
- Rhea 66916: tetradecanoate + reduced [NADPH--hemoprotein reductase] + O2 = 9-hydroxytetradecanoate + oxidized [NADPH--hemoprotein reductase] + H2O + H(+)
